A drug

Properties:
- Formula: C38H50N6O5
- Exact mass: 670.3843
- Mol weight: 670.84

Efficacy:
- Antiviral, HIV protease inhibitor

Targets:
- HIV protease

Pathways of the targets:
- Viral genome structure (ko03230)
- Viral life cycle - HIV-1 (ko03250)
- Virion - Human immunodeficiency virus (ko03260)

Metabolism:
- Enzyme: CYP3A4
- Transporter: ABCB1

Class:
- Antiviral
- DG03107  Anti-HIV agent
- DG01647  HIV protease inhibitor
- Metabolizing enzyme substrate
- DG01633  CYP3A/CYP3A4 substrate
- DG02913  CYP3A4 substrate
- Transporter substrate
- DG01665  ABCB1 substrate

The drug described above: Saquinavir (JAN/USP/INN)
KEGG drug D00429
Also called: Fortovase (TN)

Classification:
- Anatomical Therapeutic Chemical (ATC) classification > J ANTIINFECTIVES FOR SYSTEMIC USE > J05 ANTIVIRALS FOR SYSTEMIC USE > J05A DIRECT ACTING ANTIVIRALS > J05AE Protease inhibitors > J05AE01 Saquinavir
- Drug groups > Antiviral > DG03107  Anti-HIV agent > DG01647  HIV protease inhibitor > DG00653  Saquinavir
- Drug groups > Metabolizing enzyme substrate > DG01633  CYP3A/CYP3A4 substrate > DG02913  CYP3A4 substrate > DG00653  Saquinavir
- Drug groups > Transporter substrate > DG01665  ABCB1 substrate > DG00653  Saquinavir
- Antimicrobials > Antivirals > Polyprotein cleavage inhibitor > HIV protease inhibitor
- Drug metabolizing enzymes and transporters [br08309.html] > Drug metabolizing enzymes
- Drug metabolizing enzymes and transporters [br08309.html] > Drug transporters

Comment:
- ATC code: J05AE01
- Chemical structure group: DG00653

Cross-references:
- CAS: 127779-20-8
- PubChem: 7847495
- ChEBI: 63621
- PDB-CCD: ROC[PDBj]
- LigandBox: D00429
- J-GLOBAL: J378.898I
